Schematic of the Notch signalling pathway
Lineage selection and plasticity in the intestinal crypt. Anna Philpott, et al. Curr Opin Cell Biol. 2014 Dec;31:39-45. PMC4238899, F2

Schematic of the Notch signalling pathway. In brief, activation of the Notch membrane receptor requires binding by a member of the membrane-bound ligand Delta family (primarily Delta-like, Dll 1 and 4 and Jag 1 in the crypt) []. Binding of ligand to the receptor leads to release of the Notch intracellular domain (ICD) by protein cleavage. NICD translocates to the nucleus and associates with the CSL complex (CBF-1/RBP-J, Su(H), Lag1), displacing transcriptional repressors. This complex now associates with transcriptional co-regulators of the MAML family, resulting in upregulation of multiple downstream targets including Hes (Hairy/Enhancer of Split) proteins. Notch signalling via Hes proteins act to potentiate stem cell maintenance and inhibit secretory via regulation of bHLH transcription factors. For many more details see [].

Possible Homo sapiens genes, matched automatically to the figure's text: HES7, HES5, HES6, HES3, HES1, CSHL1, HES4, HES2
